LiuQ regulon
Burkholderia pseudomallei K96243, RegPrecise 3

Biological process: Branched-chain amino acid degradation
Regulator family: TetR
Regulator locus tag: BPSS1449
Regulog: LiuQ - Burkholderia
Regulator type: Transcription factor
Regulation mode: repressor
Size: 5 genes in 2 operons
Method: comparative genomics reconstruction; positions are relative to the first gene's start codon

Regulated operons:
Operon liuA-liuB-liuC-liuD
  Sites: CTGAGTGTCGCTCAA at -155 (score 5.3); TTGAGCAAGACTCAA at -55 (score 5.2)
  liuA (BPSS1448): Isovaleryl-CoA dehydrogenase (EC 1.3.99.10); Acyl-CoA dehydrogenase, short-chain specific (EC 1.3.99.2)
  liuB (BPSS1447): Methylcrotonyl-CoA carboxylase carboxyl transferase subunit (EC 6.4.1.4)
  liuC (BPSS1446): Methylglutaconyl-CoA hydratase (EC 4.2.1.18)
  liuD (BPSS1445): Methylcrotonyl-CoA carboxylase biotin-containing subunit (EC 6.4.1.4)
Operon liuQ
  Sites: TTGAGTCTTGCTCAA at -167 (score 5.2); TTGAGCGACACTCAG at -67 (score 5.3)
  liuQ (BPSS1449): Predicted transcriptional regulator LiuQ of leucine degradation pathway, TetR family
